Candidate Homo sapiens genes, from OCR of the figure and alias matching: NOS3, IL1B, SOD1, IL4, CCL2, IL6

Caption: KEGG relationship network diagram. The red arrows indicate the pathway IDs. The larger the arrow is, the greater the number of genes connected to the pathway. The orange box indicates the name of the gene. The larger the box is, the greater the number of pathways connected
Paper: Mechanism of Dayuanyin in the treatment of coronavirus disease 2019 based on network pharmacology and molecular docking. Xiaofeng Ruan, et al. Chin Med. 2020;15:62. PMC7289712, F6
Pathway figure: KEGG relationship network diagram
